Nitrogen metabolism in Clostridium luticellarii
Subsystem of Scott2024 - Genome-scale metabolic model of Clostridium luticellarii (BioModels MODEL2411260001), a genome-scale metabolic model of Clostridium luticellarii. It holds 5 reactions and 8 genes.
The model assigns no subsystems; reactions are grouped by the KEGG pathway of their KEGG reaction, so a group may be only a fragment of its pathway.

- CO2 + H2O <-> H+ + Bicarbonate in the cytosol. HCO3 equilibration reaction (EC 4.2.1.1), no gene assigned.
- 2 H+ + Hydroxylamine + Nicotinamide adenine dinucleotide - reduced -> H2O + Nicotinamide adenine dinucleotide + Ammonium in the cytosol. Hydroxylamine reductase (EC 1.7.99.1, 1.7.1.10), encoded by PRR86803.1 or PRR86309.1 or PRR86310.1 or PRR85868.1.
- 2-Oxoglutarate + L-Glutamine + H+ + Nicotinamide adenine dinucleotide phosphate - reduced -> 2 L-Glutamate + Nicotinamide adenine dinucleotide phosphate in the cytosol. Glutamate synthase (NADPH) (EC 1.4.1.13), encoded by CLJU_RS08530 [PRR84803.1] and gltD [PRR84804.1].
- ATP + L-Glutamate + Ammonium -> ADP + L-Glutamine + H+ + Phosphate in the cytosol. Glutamine synthetase (EC 6.3.1.2), encoded by PRR85624.1.
- L-Glutamate + H2O + Nicotinamide adenine dinucleotide phosphate <-> 2-Oxoglutarate + H+ + Nicotinamide adenine dinucleotide phosphate - reduced + Ammonium in the cytosol. Glutamate dehydrogenase (NADP) (EC 1.4.1.13, 1.4.1.3, 1.4.1.4), encoded by PRR81537.1.